Pathway figure: Biosynthetic gene cluster for Microcin C from E
Paper: Ribosomally Synthesized and Post-Translationally Modified Peptides Assembled by ThiF-like Adenylyltransferases: Recent Advances and Future Perspectives. Shaozhou Zhu, et al. Molecules. 2025 Jul;30(13). PMC12250964, F2
Candidate Homo sapiens genes, from OCR of the figure and alias matching: MCCC1, MCCC2, GLYATL1, OMA1, SMC3, BCL2L11

Caption: (A) Biosynthetic gene cluster for Microcin C from E. coli and proposed biosynthetic pathway; (B) Biosynthetic gene cluster for Microcin C analog from B. amyloliquefaciens DSM7 and proposed biosynthetic pathway
